# Azalanstat dihydrochloride (USAN)
KEGG drug D03025

Properties
  Formula: C22H24ClN3O2S. 2HCl
  Exact mass: 501.0811
  Mol weight: 502.88

Efficacy
  Antiobesity

Targets
  CYP51A1

Pathways of the targets
  Steroid biosynthesis (hsa00100)

Classification
  Target-based classification of drugs > Enzymes > Oxidoreductases (EC1) > Cytochrome P450 > CYP51A1

Comment
  Hypolipidemic

Cross-references
  CAS: 143484-82-6
  PubChem: 17397180
  LigandBox: D03025
